Pathway: methylglyoxal degradation
Organism: Escherichia coli (strain SMS-3-5 / SECEC)

Class: Secondary metabolite metabolism

Sub-pathway: (R)-lactate from methylglyoxal
Step 2 of 2: Hydroxyacylglutathione hydrolase, gene gloB (EcSMS35_0226), UniProt B1LHM1, EC 3.1.2.6
  an S-(2-hydroxyacyl)glutathione + H2O = a 2-hydroxy carboxylate + glutathione + H(+) [RHEA:21864]
  Cofactors: Zn(2+)
  Evidence for the pathway: by sequence model
